Organism: Homo sapiens
Source: HGNC, mainclass

Members (9):
1. CENPA, H3-3A, H3-4, H3-5, H3-7, H3C11, H3C15, H3Y1, H3Y2

Category: H3 histones